Zanidatamab Drug Metabolism (SMP0129802)

Organism: Homo sapiens
Category: Metabolite Pathway / Metabolic

Compounds and other labels in the diagram:
Amino acids; Protein